ModelSEED biochemistry: EC 3.1.8

11 reactions.

H2O + DNTP => H+ + PNP + DETP
  R05421, rxn03721; EC 3.1.8.1; KEGG R05421; MetaCyc ARYLDIALKYL-PHOSPHATASE-RXN; also called Parathion hydrolase
H2O + Paraoxon => H+ + PNP + Diethylphosphoric acid
  R05548, rxn03837; EC 3.1.8.1; KEGG R05548; MetaCyc RXN-8746; Rhea 18053, 18054, 18055, 18056
H2O + Aryl dialkyl phosphate <=> H+ + Aryl alcohol + Dialkyl phosphate
  rxn06543, rxn06543; EC 3.1.8.1; not balanced as written (MI:H:-5/R:5)
H2O + Aryl dialkyl phosphate <=> H+ + Phenol + Dialkyl phosphate
  R03979, rxn11584; EC 3.1.8.1; KEGG R03979
H2O + DNTP => H+ + PNP + DETP
  Parathion hydrolase, rxn19198; EC 3.1.8.1; KEGG R05421; MetaCyc ARYLDIALKYL-PHOSPHATASE-RXN; obsolete duplicate of rxn03721, rxn19199
H2O + DNTP => H+ + PNP + DETP
  Parathion hydrolase, rxn19199; EC 3.1.8.1; KEGG R05421; MetaCyc ARYLDIALKYL-PHOSPHATASE-RXN; obsolete duplicate of rxn03721, rxn19198
H2O + Aryl-Dialkyl-Phosphate <=> Aryl-Alcohol + Dialkyl-phosphates
  aryltriphosphate dialkylphosphohydrolase, rxn19200; EC 3.1.8.1; MetaCyc ARYLDIALKYLPHOSPHATASE-RXN; also called A-esterase; OPA anhydrase; OPH; aryldialkylphosphatase; not balanced as written (MI:C:-6/H:-1/R:-4|CI:-1)
H2O + Methylparathion => H+ + PNP + O,O-dimethyl phosphorothionate
  RXN-8743.c, rxn25120; EC 3.1.8.1; MetaCyc RXN-8743
H2O + Paraoxon => H+ + PNP + Diethylphosphoric acid
  RXN-8746.e, rxn25121; EC 3.1.8.1; KEGG R05548; MetaCyc RXN-8746; Rhea 18053, 18054, 18055, 18056; obsolete duplicate of rxn03837
H2O + Aryl-Dialkyl-Phosphate <=> H+ + Dialkyl-phosphates + Phenols
  unnamed reaction, rxn43502; EC 3.1.8.1; MetaCyc ARYLDIALKYLPHOSPHATASE-RXN
H2O + Isoflurophate => 2 H+ + F- + Diisopropyl phosphate
  Diisopropyl-fluorophosphate fluorohydrolase, rxn01118; EC 3.1.8.2; KEGG R01533; MetaCyc DIISOPROPYL-FLUOROPHOSPHATASE-RXN; Rhea 24100, 24101, 24102, 24103; also called DFPase; OPA anhydrase; dialkylfluorophosphatase; diisopropyl phosphorofluoridate hydrolase